Possible Homo sapiens genes, matched automatically to the figure's text: AKT3, AKT1, AKT2, EPHA2

Caption: The proposed mechanism of OP-B in A549 cells. Ingenuity pathway analysis of the digital gene expression indicates that OP-B specifically regulates the epithelial-mesenchymal transition pathway in A549 adenocarcinoma cells. Through inhibiting the EphA2/Akt/Raf/ERK and Src/FAK/Stat pathways in the cells, OP-B inhibits the metastasis and angiogenesis of A549 cells in vitro and in vivo. OP-B, Ophiopogonin B.
Paper: Ophiopogonin B suppresses the metastasis and angiogenesis of A549 cells in vitro and in vivo by inhibiting the EphA2/Akt signaling pathway. Meijuan Chen, et al. Oncol Rep. 2018 Sep;40(3):1339-1347. PMC6072400, F6
Pathway figure: The proposed mechanism of OP-B in A549 cells
